galactose degradation I (Leloir pathway)

Organism: Escherichia coli K-12 MG1655
Source: EcoCyc 27.1

Steps:
1. β-D-galactose <=> α-D-galactose (EC 5.1.3.3; ALDOSE1EPIM-RXN)
   enzyme: galactose-1-epimerase, encoded by galM (b0756); inhibited by 2-deoxy-D-glucose (competitive), D-mannose (competitive); Km α-D-galactose 4000 µM; evidence: experimental, PMID 4945113, 7966338, 9778377, 12693937, 5337146, 4290293. Note: The enzyme accepts a variety of substrates [PMID 4945113].
2. α-D-galactose + ATP => H+ + α-D-galactose 1-phosphate + ADP (EC 2.7.1.6; GALACTOKIN-RXN)
   enzyme: galactokinase, encoded by galK (b0757); cofactors: Mg2+; activated by 2-mercaptoethanol; Km α-D-galactose 2100 µM, α-D-galactose 700 µM, ATP 2240 µM, ATP 2500 µM, α-D-galactose 240 µM, ATP 100 µM; evidence: experimental, PMID 13390972, 13977183, 4868542, 4889465, 1821806, 12816414, 14612558. Note: The Keq is approximately 190, i.e. far in the direction of the galactose-1-phosphate product [PMID 4868542]. The substrate specificity of the enzyme has been investigated [PMID 12816414, 14612558].
3. H+ + α-D-glucopyranose 1-phosphate + UTP <=> UDP-α-D-glucose + diphosphate (EC 2.7.7.64, 2.7.7.9; GLUC1PURIDYLTRANS-RXN)
   enzyme: UTP—glucose-1-phosphate uridylyltransferase, encoded by galU (b1236); cofactors: Mg2+; Km diphosphate 130 µM, UTP 70 µM, α-D-glucopyranose 1-phosphate 12 µM, UDP-α-D-glucose 710 µM, diphosphate 530 µM, UTP 230 µM, α-D-glucopyranose 1-phosphate 150 µM, α-D-glucopyranose 1-phosphate 10 µM, UTP 29 µM, α-D-glucopyranose 1-phosphate 48 µM; evidence: experimental, PMID 8169209, 13895791, 4284510, 7961613, 15113697, 26617591. Note: In vitro, the reaction is reversible with an equilibrium constant of 5.0, i.e. degradation of UDP-glucose is favored [PMID 4284510]. However, the concentration of pyrophosphate in vivo is low, and thus the reaction proceeds in the direction of UDP-glucose formation.
4. UDP-α-D-glucose + α-D-galactose 1-phosphate <=> UDP-α-D-galactose + α-D-glucopyranose 1-phosphate (EC 2.7.7.12; GALACTURIDYLYLTRANS-RXN)
   enzyme: UDP-glucose:α-D-galactose-1-phosphate uridylyltransferase, encoded by galT (b0758); cofactors: Fe2+, Zn2+; Km α-D-galactose 1-phosphate 290 µM, α-D-galactose 1-phosphate 300 µM, α-D-galactose 1-phosphate 1540 µM, α-D-glucopyranose 1-phosphate 140 µM, α-D-glucopyranose 1-phosphate 160 µM, UDP-α-D-galactose 120 µM, UDP-α-D-galactose 310 µM, α-D-glucopyranose 1-phosphate 500 µM, UDP-α-D-glucose 200 µM, α-D-galactose 1-phosphate 303 µM, UDP-α-D-galactose 121 µM, α-D-glucopyranose 1-phosphate 157 µM; kcat α-D-galactose 1-phosphate 24 /s, α-D-galactose 1-phosphate 278 /s, α-D-galactose 1-phosphate 281 /s, α-D-galactose 1-phosphate 780 /s, UDP-α-D-galactose 283 /s; evidence: experimental, PMID 5338129, 14412847, 4606575, 3022797. Note: In the direction of UDP-galactose formation, the equilibrium constant of the reaction was measured to be 1.1 [PMID 14412847] or 2.1 [PMID 4606575].
   follows step 5, 2
5. UDP-α-D-galactose <=> UDP-α-D-glucose (EC 5.1.3.2; UDPGLUCEPIM-RXN)
   enzyme: UDP-glucose 4-epimerase, encoded by galE (b0759); cofactors: NAD+; inhibited by uridine-5'-diphosphate chloroacetol, P1-uridyl-P2-methyl diphosphate, 8-anilinonaphthalenesulfonate (competitive), p-(bromoacetamido)phenyl uridyl pyrophosphate (irreversible), UDP-6-deoxy-α-D-galactose (competitive), uridine-5'-diphosphate bromoacetol, P1-uridyl-P2-phenyl diphosphate (competitive), UMP (competitive); Km UDP-α-D-galactose 255 µM, UDP-α-D-galactose 140 µM, UDP-α-D-galactose 180 µM, UDP-α-D-galactose 200 µM, UDP-α-D-galactose 225 µM, UDP-α-D-galactose 160 µM; kcat UDP-α-D-galactose 750 /s, UDP-α-D-galactose 500 /s, UDP-α-D-galactose 760 /s, UDP-α-D-galactose 960 /s; evidence: experimental, PMID 4345584, 13914787, 14235524, 4941982, 4578944, 4346959, 1100620, 779771, 202302, 210796, 229891, 391265, 3277958, 2659075, 2186813, 1821806, 8241177, 7989316, 11380265. Note: The equilibrium ratio of UDP-glucose to UDP-galactose is approximately 3.5 [PMID 14235524].  The enzyme has low 4-epimerase activity with some monosaccharide substrates [PMID 20717852].

Genes (5): galM, galK, galU, galT, galE

Identifier: GALACTMETAB-PWY
Synonyms: Leloir pathway
Pathway class: Galactose Degradation; Sugar Nucleotides Biosynthesis
Linked pathways: β-D-galactose -> H+ [out] + D-galactopyranose [out] <=> H+ [in] + D-galactopyranose [in] -> lactose degradation III
Evidence: experimental
References: PMID 19887636, 24363806, 8647345

Summary:
The biological interconversion of galactose and glucose takes place only by way of the Leloir pathway and requires the three enzymes galactokinase, galactose-1-phosphate uridylyltransferase and UDP-glucose 4-epimerase.

The only biological importance of these enzymes appears to be to provide for the interconversion of galactosyl and glucosyl groups. galactose-1-epimerase also participates by producing the galactokinase substrate α-D-galactose from its β-anomer [PMID 8647345]. The cycle requires an initial amount of UDP-α-D-glucose, which is produced by UTP—glucose-1-phosphate uridylyltransferase (EC 2.7.7.9).

Review: [PMID 8647345]
